Compound: Orysastrobin
KEGG compound C18560

## Properties
  Formula: C18H25N5O5
  Exact mass: 391.1856
  Mol weight: 391.42

## Classification
  Pesticides > Pesticides > Fungicides > Strobilurin fungicides

## Cross-references
  CAS: 248593-16-0
  PubChem: 124489234
  ChEBI: 81832
